Organism: Homo sapiens
Source: PhosphoSitePlus regulatory sites

Modified sites with a known effect (2):
- T215 phosphorylation: TVGNKLDtFCGSPPY | domain Pkinase | process: signaling pathway regulation | PMID 24362629
- K783 ubiquitylation: SGTSIAFkNIASKIA | domain KA1 | function: protein stabilization | process: transcription, induced | PMID 28969054

Protein: MARK1 (microtubule affinity regulating kinase 1)
Protein type: EC 2.7.11.1; EC 2.7.11.26; KINASE; Kinase, protein; Protein kinase, CAMK; Protein kinase, Ser/Thr (non-receptor)
UniProt: Q9P0L2
